MNXR122640: reaction in the MetaNetX namespace

Reaction: N-(beta-glucosyl)-(oxindol-3-yl)acetyl-aspartate + a non glucosylated D-glucose acceptor = N-(2-oxindole-3-acetyl)-L-aspartic acid + a D-glucoside
Not balanced or not checked.
Compounds:
- N-(beta-glucosyl)-(oxindol-3-yl)acetyl-aspartate (MNXM12552; metacycM:CPD-9602), C20H22N2O11, charge -2, SMILES O=C([O-])C[C@H](NC(=O)CC1C(=O)N([C@@H]2O[C@H](CO)[C@@H](O)[C@H](O)[C@H]2O)C2=C1C=CC=C2)C(=O)[O-]
- a non glucosylated D-glucose acceptor (MNXM96067; metacycM:Non-Glucosylated-Glucose-Acceptors), H4O*, charge 0, SMILES [H]O[*]([H])([H])[H]
- N-(2-oxindole-3-acetyl)-L-aspartic acid (MNXM6756; chebi:136722), C14H14N2O6, charge 0, SMILES O=C(O)C[C@H](NC(=O)CC1C(=O)NC2=C1C=CC=C2)C(=O)O
- a D-glucoside (MNXM731052; chebi:35436), C6H11O6*, charge 0, SMILES [*]OC1O[C@H](CO)[C@@H](O)[C@H](O)[C@H]1O
EC numbers: 2.4.1

The same reaction in each source database:
- MetaCyc RXN-9097: (2-oxindol-3-yl)acetyl-L-aspartate + a glucosylated D-glucose acceptor => N-(beta-glucosyl)-(oxindol-3-yl)acetyl-aspartate + a non glucosylated D-glucose acceptor
